Curated chemical-gene interactions, Comparative Toxicogenomics Database
Organism: organism not stated

Effects on cell and tissue processes:
- the compound results in decreased alpha-glucosidase activity (PMID 36006763)

Compound: Quinic Acid (MeSH D011801)
